Organism: Ovis aries (Sheep)

Sub-pathway: D-ribulose 5-phosphate from D-glucose 6-phosphate (oxidative stage)
Step 3 of 3: 6-phosphogluconate dehydrogenase, decarboxylating, gene PGD, UniProt P00349, EC 1.1.1.44
  6-phospho-D-gluconate + NADP(+) => D-ribulose 5-phosphate + CO2 + NADPH [RHEA:10116] PMID:3699023
  Location: Cytoplasm

Pathway: pentose phosphate pathway (carbohydrate degradation) in Ovis aries (Sheep).
